Drug: Gedivumab (USAN)
KEGG drug D11381

## Properties
Formula: C6542H10094N1742O2014S40
Exact mass: 146562.9817
Mol weight: 146653.2088
Type: Peptide Monoclonal antibody
Sequence: (Heavy chain) EVQLVESGGG VVQPGKSLRL SCAASGLTFS SYAVHWVRQA PGKGLEWVTL ISYDGANQYY ADSVKGRFTI SRDNSKNTVY LQMNSLRPED TAVYYCAVPG PVFGIFPPWS YFDNWGQGIL VTVSSASTKG PSVFPLAPSS KSTSGGTAAL GCLVKDYFPE PVTVSWNSGA LTSGVHTFPA VLQSSGLYSL SSVVTVPSSS LGTQTYICNV NHKPSNTKVD KKVEPKSCDK THTCPPCPAP ELLGGPSVFL FPPKPKDTLM ISRTPEVTCV VVDVSHEDPE VKFNWYVDGV EVHNAKTKPR EEQYNSTYRV VSVLTVLHQD WLNGKEYKCK VSNKALPAPI EKTISKAKGQ PREPQVYTLP PSREEMTKNQ VSLTCLVKGF YPSDIAVEWE SNGQPENNYK TTPPVLDSDG SFFLYSKLTV DKSRWQQGNV FSCSVMHEAL HNHYTQKSLS LSPGK (Light chain) EIVLTQSPAT LSVSPGERAT LSCRASQVIS HNLAWYQQKP GQAPRLLIYG ASTRASGIPA RFSGSGSGTD YTLTITSLQS EDFAVYYCQH YSNWPPRLTF GGGTKVEIKR TVAAPSVFIF PPSDEQLKSG TASVVCLLNN FYPREAKVQW KVDNALQSGN SQESVTEQDS KDSTYSLSST LTLSKADYEK HKVYACEVTH QGLSSPVTKS FNRGEC (Disulfide bridge: H22-H96, H152-H208, H228-L216, H234-H'234, H237-H'237, H269-H329, H375-H'433, H'22-H'96, H'152-H'208, H'228-L'216, H'269-H'329, H'375-H'433, L23-L88, L136-L196, L'23-L'88, L'136-L'196)

## Efficacy
Antiviral

## Targets
Influenza A virus hemagglutinin

## Pathways of the targets
Viral genome structure (ko03230)
Natural killer cell mediated cytotoxicity (ko04650)
Influenza A (ko05164)

## Classification
Antimicrobials > Antivirals > Entry, fusion or uncoating inhibitor > Influenza virus hemagglutinin

## Comment
Treatment of severe influenza-A infection

## Cross-references
CAS: 1807954-17-1
PubChem: 384585359
